TRIM9 (Homo sapiens): relations recorded in PhosphoSitePlus

TRIM9 has its phosphorylation controlled by MAPK14 [PMID 29669288].